# PF-543
Type: synthetic organic

Targets:
- sphingosine kinase 1 [SPHK1] (inhibitor, inhibition, selective; pKi 8.4; human; PMID 22397330)
- sphingosine kinase 1 [SPHK1] (inhibitor, inhibition, selective; pIC50 8.6; human; PMID 28231433)
- sphingosine kinase 1 [SPHK1] (inhibitor, inhibition, selective; pIC50 8.7; human; PMID 22397330)
- sphingosine kinase 2 [SPHK2] (inhibitor, inhibition; pIC50 6.4; human; PMID 28231433)